LEKR1 (Homo sapiens): relations recorded in Comparative Toxicogenomics Database

LEKR1 is affected by 2-palmitoylglycerol [PMID 37199045]; N(alpha)-methyl-L-tryptophan [PMID 31054353]; aflatoxin B1 [PMID 27153756]; all-trans-retinoic acid [PMID 33167477]; aristolochic acid A [PMID 33212167]; benzo[a]pyrene [PMID 27901495]; bisphenol A [PMID 31601247]; permethrin [PMID 37047231]; propanal [PMID 26079696]; valproic acid [PMID 28001369, 29154799].